Reaction: magnesium-protoporphyrin IX chelatase
KEGG reaction R03877

[Equation]
ATP + Protoporphyrin + Magnesium cation + H2O <=> ADP + Orthophosphate + Magnesium protoporphyrin + 2 H+

[Compounds]
  H2O (C00001, H2O)
  ATP (C00002, C10H16N5O13P3)
  ADP (C00008, C10H15N5O10P2)
  Orthophosphate (C00009, H3PO4)
  H+ (C00080, H)
  Magnesium cation (C00305, Mg)
  Protoporphyrin (C02191, C34H34N4O4)
  Magnesium protoporphyrin (C03516, C34H32MgN4O4)

[Substrate-product pairs]
  ATP / ADP (RC00002)
  Protoporphyrin / Magnesium protoporphyrin (RC01012)

[Pathways]
  Porphyrin metabolism (map00860)
  Metabolic pathways (map01100)
  Biosynthesis of secondary metabolites (map01110)

[Enzymes]
  magnesium chelatase (EC 6.6.1.1)

[Orthologs]
  magnesium chelatase subunit H (chlH, bchH, K03403): Arabidopsis GUN5
  magnesium chelatase subunit D (chlD, bchD, K03404): Arabidopsis ALB1
  magnesium chelatase subunit I (chlI, bchI, K03405): Arabidopsis CHLI1, CHLI2

[Cross-references]
  RHEA: 13964
